Compartmentalization of glycerolipid biosynthesis in Arabidopsis
Inventory of Fatty Acid Desaturases in the Pennate Diatom Phaeodactylum tricornutum. Lina-Juana Dolch, et al. Mar Drugs. 2015 Mar;13(3):1317-1339. PMC4377986, F2

(a) Compartmentalization of glycerolipid biosynthesis in Arabidopsis. The FA synthase of type II (FASII) is located inside chloroplasts. Neo-synthesized acyl-ACP can be converted into free FAs (FFA), exported and thio-esterified to coenzyme A. Cytosolic acyl-CoA can serve for the esterification of glycerol-3-phosphate (G3P) into phosphatidic acid (PA) and its dephosphorylated form diacylglycerol (DAG). In the ER, PA, and DAG are precursors for phospholipids like phosphatidylcholine (PC). PC can undergo an acyl-editing cycle (Lands cycle), by the hydrolysis of a FA at position sn-2 followed by a re-acylation with an FA obtained from the acyl-CoA pool (dashed lines). In Arabidopsis, this process is known to incorporate more neo-synthesized fatty acids into ER glycerolipids than the stepwise acylation of G3P. Polar head exchanges can occur by the action of a PC-DAG phosphocholine transferase (PDCT), leading to the coexistence of de novo-synthesized or PC-derived DAG molecules with distinct FA molecular species. A third acyl can be added to DAG to form TAG, either obtained from the acyl-CoA pool by a DAG acyltransferase (DGAT) activity or by transfer from a PC molecule by a PC-DAG acyltransferase (PDAT) activity. Overall, this pathway in the ER is called the eukaryotic pathway. In chloroplasts, the prokaryotic pathway generates PA and DAG and lipids like mono and digalactosyldiacylglycerol (MGDG, DGDG), sulfoquinovosyldiacylglycerol (SQDG), or phosphatidylglycerol (PG). Some eukaryotic precursors are imported to the chloroplast; (b) Compartmentalization of glycerolipid biosynthesis in Phaeodactylum. Similar pathways are predicted to occur. Some specific features, like the import of very-long chain polyunsaturated fatty acids (VLC-PUFA) in plastid, via the omega pathway, are highlighted.

Candidate Homo sapiens genes, from OCR of the figure and alias matching: FANCE, PCSK7, DGAT1, PC
